ModelSEED biochemistry: compounds

a monamycin (cpd44385): formula C33H51N7O8R4, charge 0; SMILES *CC(C)[C@H]1NC(=O)[C@]2(C)C[C@@H](*)CN2C(=O)[C@@H](CC(C)C)N(C)C(=O)[C@@H]2C[C@H](O)CNN2C(=O)[C@H]2C[C@@H](*)CNN2C(=O)C([C@@H](C)C*)OC1=O; MetaCyc CPD-24798
a quinomycin-type antibiotic (cpd44386): MetaCyc Quinomycins
an anthracycline (cpd44388): MetaCyc Anthracyclines
a rifamycin (cpd44390): MetaCyc Rifamycins
an ansatrienin (cpd44391): synonyms a mycotrienin; MetaCyc Ansatrienins
a streptovaricin (cpd44392): MetaCyc Streptovaricins
a chaxamycin (cpd44393): MetaCyc Chaxamycins
a naphthomycins (cpd44394): MetaCyc Naphthomycins
an ansamitocin (cpd44395): formula C29H36ClN2O9R, charge 0; SMILES *C(=O)O[C@H]1CC(=O)N(C)c2cc(cc(OC)c2Cl)C/C(C)=C/C=C/[C@@H](OC)[C@@]2(O)C[C@H](OC(=O)N2)[C@@H](C)[C@@H]2O[C@@]12C; synonyms a maytansinoid; MetaCyc Ansamitocins
a partially acetylated chitosan (cpd44396): formula C34H61N5O21R2, charge 2; SMILES *[C@H]1[C@H](O)[C@@H]([NH3+])[C@H](O[C@H]2[C@H](O)[C@@H](NC(C)=O)[C@H](O[C@H]3[C@H](O)[C@@H]([NH3+])[C@H](O[C@H]4[C@H](O)[C@@H](N)[C@H](O[C@H]5[C@H](O)[C@@H](NC(C)=O)[C@H](*)O[C@@H]5CO)O[C@@H]4CO)O[C@@H]3CO)O[C@@H]2CO)O[C@@H]1CO; MetaCyc Partially-Acetylated-Chitosans
a galactose phosphate (cpd44397): MetaCyc Galactose-phosphate
a hexose 6-phosphate (cpd44398): MetaCyc HEXOSE-6-PHOSPHATES
a pentose 5-phosphate (cpd44399): MetaCyc PENTOSE-5-PHOSPHATES
an aclacinomycin (cpd44400): MetaCyc Aclacinomycins
a phthiodiolone A (cpd44401): formula C27H53O3R, charge 0; SMILES *CCCCCCCCCCCCCCC[C@@H](O)C[C@H](O)CCCC[C@H](C)C(=O)CC; MetaCyc Phthiodiolone-A
a rhodomycin (cpd44402): MetaCyc Rhodomycins
a phthiodiolone B (cpd44403): formula C26H51O3R, charge 0; SMILES *CCCCCCCCCCCCCCC[C@@H](O)C[C@H](O)CCCC[C@H](C)C(C)=O; MetaCyc Phthiodiolone-B
a retinoid (cpd44404): MetaCyc Retinoids
a gibberellin (cpd44405): MetaCyc Gibberellins
a kauralexin (cpd44406): MetaCyc Kauralexins
a phytocassane (cpd44407): MetaCyc Phytocassanes
a dihydrofolate derivative (cpd44408): MetaCyc Dihydrofolate-Derivatives
a pederin family compound (cpd44409): MetaCyc Pederins
a macrolide (cpd44410): MetaCyc Macrolides
a triketide alpha-pyrone (cpd44411): formula C7H7O3R, charge 0; SMILES *CCc1cc(=O)cc(O)o1; MetaCyc TRIKETIDE-PYRONE
a chlorin (cpd44412): formula C20H16N4, charge 0, mass 312.373; SMILES C1=Cc2cc3ccc(cc4nc(cc5[nH]c(cc1n2)CC5)C=C4)[nH]3; InChIKey SURLGNKAQXKNSP-DBLYXWCISA-N; MetaCyc Chlorins
a corphin (cpd44413): MetaCyc Corphins
a cephamycin (cpd44414): formula C8H6NO4R2S, charge -1; SMILES *C1=C(C(=O)[O-])N2C(=O)[C@@H](*)[C@@]2(OC)SC1; MetaCyc Cephamycins
a cephalosporin (cpd44415): formula C7H4NO3R2S, charge -1; SMILES *C1=C(C(=O)[O-])N2C(=O)[C@@H](*)[C@H]2SC1; MetaCyc Cephalosporins
a W/Mo-pterin cofactor attached to a protein (cpd44416): MetaCyc MoW-MPT-cofactor-in-Protein
an N-methyl carbamate ester (cpd44417): formula C2H4NO2R, charge 0; SMILES *OC(=O)NC; MetaCyc N-methyl-carbamate-esters; reaction: H2O + H+ + an N-methyl carbamate ester <=> CO2 + Methanamine + Alcohols (rxn57101)
N-acetyl-4-dehydro-2-deoxy-2-amino-beta-D-glucosyl-[(1->4)-beta-N-acetyl-D-glucosaminyl]n (cpd44418): formula C24H38N3O15R, charge 0; SMILES *[C@@H]1O[C@H](CO)[C@@H](O[C@@H]2O[C@H](CO)[C@@H](O[C@@H]3O[C@H](CO)C(=O)[C@H](O)[C@H]3NC(C)=O)[C@H](O)[C@H]2NC(C)=O)[C@H](O)[C@H]1NC(C)=O; MetaCyc 4-dehydro-NacGlc-Chitin
a nickel-containing cofactor (cpd44419): synonyms Ni-Fe active site; an NiFeS center; an NiFeS cluster; an [NiFeS] cluster; MetaCyc Ni-Fe-S-Clusters
a binuclear copper center (cpd44420): synonyms Cu-Cu active site; MetaCyc Binuclear-Copper-Centers
an iron-sulfur cluster (cpd44421): synonyms an FeS center; an FeS cluster; an [FeS] iron-sulfur center; an [FeS] iron-sulfur cluster; an iron-sulfur center; MetaCyc FeS-Centers
an acetyl-methanofuran (cpd44422): formula C26H32N4O9R, charge -1; SMILES *[NH2+][C@@H](CCC(=O)N[C@@H](CCC(=O)NCCc1ccc(OCc2coc(CNC(C)=O)c2)cc1)C(=O)[O-])C(=O)[O-]; MetaCyc Acetyl-methanofurans
an isoflavone beta-D-glucoside (cpd44423): MetaCyc Isoflavone-Beta-D-Glucosides
a flavone-beta-D-glucoside (cpd44424): MetaCyc Flavone-Beta-D-Glucosides
an anthocyanidin-5-O-beta-D-glucoside (cpd44425): formula C21H17O9R3, charge 0; SMILES *c1cc2c(O[C@@H]3O[C@H](CO)[C@@H](O)[C@H](O)[C@H]3O)cc([O-])cc2[o+]c1-c1cc(*)c(O)c(*)c1; synonyms an anthocyanidin-5-O-D-glucoside; MetaCyc Anthocyanidin-5-O-beta-D-glucosides
N6-[(2E)-4-hydroxy-3-methylbut-2-en-1-yl]-2-(methylsulfanyl)adenosine37 in tRNA (cpd44426): formula C16H21N5O11P2R2S, charge -2; SMILES *OP(=O)([O-])OC[C@H]1O[C@@H](n2cnc3c(NC/C=C(\C)CO)nc(SC)nc32)[C@H](O)[C@@H]1OP(=O)([O-])O*; synonyms 2-(methylsulfanyl)-6-dimethylallyl-(trans-hydroxy)-adenosine37 in tRNA; ms2io6A37; MetaCyc tRNA-ms2io6A37-trans; reaction: O2 + ms2i6A + Donor-H2 <=> H2O + Acceptor + N6-[(2E)-4-hydroxy-3-methylbut-2-en-1-yl]-2-(methylsulfanyl)adenosine37 in tRNA (rxn57273)
a cellobioside (cpd44427): formula C12H21O11R, charge 0; SMILES *O[C@@H]1O[C@H](CO)[C@@H](O[C@@H]2O[C@H](CO)[C@@H](O)[C@H](O)[C@H]2O)[C@H](O)[C@H]1O; MetaCyc Cellobiosides
L-idofuranose (cpd44428): formula C6H12O6, charge 0, mass 180.157; SMILES OC[C@H](O)[C@H]1OC(O)[C@H](O)[C@H]1O; InChIKey AVVWPBAENSWJCB-CGDLOXFJSA-N; MetaCyc L-idofuranose
L-idopyranose (cpd44429): formula C6H12O6, charge 0, mass 180.157; SMILES OC[C@@H]1OC(O)[C@H](O)[C@@H](O)[C@@H]1O; InChIKey WQZGKKKJIJFFOK-ZNVMLXAYSA-N; MetaCyc L-idopyranose
tuberonic acid glucoside (cpd44430): formula C18H27O9, charge -1, mass 387.406; SMILES O=C([O-])CC1CCC(=O)C1C/C=C\CCO[C@@H]1O[C@H](CO)[C@@H](O)[C@H](O)[C@H]1O; InChIKey JFDNMLUPLXZXGV-CTVCMHGRSA-M; synonyms 12-hydroxyjasmonate 12-O-beta-D-glucoside; MetaCyc CPD-19814
an adenine-type cytokinin glucoside (cpd44431): MetaCyc Adenine-Cytokinin-Glucosides
a xyloside (cpd44432): MetaCyc Xylosides
a diadenosine polyphosphate (cpd44433): MetaCyc Diadenosine-polyphosphates
a terpenoid (cpd44434): MetaCyc Terpenoids
a rhamnogalacturonan type II (cpd44435): synonyms RG-II; rhamnogalacturonan II; MetaCyc CPD-14581
an alkaloid (cpd44436): MetaCyc ALKALOID
a polyketide (cpd44437): MetaCyc POLYKETIDE
a toxin (cpd44438): MetaCyc Toxins
acetylated homogalacturonan (cpd44439): formula C22H25O19R2, charge -3; SMILES *[C@@H]1[C@H](O)[C@@H](O)[C@@H](O[C@@H]2[C@H](OC(C)=O)[C@@H](O)[C@@H](O[C@@H]3[C@H](O)[C@@H](OC(C)=O)[C@@H](*)O[C@@H]3C(=O)[O-])O[C@@H]2C(=O)[O-])O[C@@H]1C(=O)[O-]; synonyms acetyl-esterified alpha-(1,4)-poly-D-galactosyluronate; acetyl-esterified alpha-(1,4)-poly-D-galacturonate; acetyl-esterified homogalacturonan; MetaCyc Acetylated-Homogalacturonan; reaction: H2O + acetylated homogalacturonan <=> Acetate + H+ + PECTATE (rxn59954)
anacardate (cpd44440): formula C7H4O3R, charge -1; SMILES *c1cccc(O)c1C(=O)[O-]; synonyms anacardic acid; MetaCyc Anacardic-Acid
a saponin (cpd44441): MetaCyc Saponins
an apiogalacturonan (cpd44442): formula C24H31O20R2, charge -3; SMILES *[C@@H]1[C@H](O)[C@@H](O)[C@@H](O[C@@H]2[C@H](O)[C@@H](O)[C@@H](O[C@@H]3[C@H](O[C@@H]4CC[C@](O)(CO)[C@H]4O)[C@@H](O)[C@@H](*)O[C@@H]3C(=O)[O-])O[C@@H]2C(=O)[O-])O[C@@H]1C(=O)[O-]; MetaCyc Apiogalacturonans
an urushiol (cpd44443): formula C6H5O2R, charge 0; SMILES *c1cccc(O)c1O; MetaCyc Urushiol
a 3-(aryl)acrylate (cpd44444): formula C4H4O2R, charge -1; SMILES */C=C/CC(=O)[O-]; MetaCyc 3-Aryl-Acrylates
a phytoalexin (cpd44445): MetaCyc Phytoalexins
an insecticide (cpd44446): MetaCyc Insecticides
a cardanol (cpd44447): formula C6H5OR, charge 0; SMILES *c1cccc(O)c1; MetaCyc Cardanols
a delta-lactam (cpd44448): formula C5H4NOR5, charge 0; SMILES *C1C(=O)N(*)C(*)C(*)C1*; MetaCyc Delta-Lactams
a gamma-lactam (cpd44449): formula C4H3NOR4, charge 0; SMILES *C1C(=O)N(*)C(*)C1*; MetaCyc Gamma-Lactams
an ansamycin (cpd44450): MetaCyc Ansamycins
a monobactam (cpd44451): MetaCyc Monobactams
a nocardicin (cpd44452): MetaCyc Nocardicins
a double-stranded oligoribonucleotide (cpd44453): formula C30H42O38P6R10, charge -6; SMILES *O[C@H]1[C@@H](O)[C@H](*)O[C@@H]1COP(=O)([O-])O[C@H]1[C@@H](O)[C@H](*)O[C@@H]1COP(=O)([O-])O[C@H]1[C@@H](O)[C@H](*)O[C@@H]1COP(=O)([O-])O*.*O[C@H]1[C@@H](O)[C@H](*)O[C@@H]1COP(=O)([O-])O[C@H]1[C@@H](O)[C@H](*)O[C@@H]1COP(=O)([O-])O[C@H]1[C@@H](O)[C@H](*)O[C@@H]1COP(=O)([O-])O*; MetaCyc DS-Oligoribonucleotides
a sennidin (cpd44454): MetaCyc Sennidins
a sennoside (cpd44455): MetaCyc Sennosides
an oligoribonucleotide (cpd44456): formula C30H42O38P6R10, charge -6; SMILES *O[C@H]1[C@@H](O)[C@H](*)O[C@@H]1COP(=O)([O-])O[C@H]1[C@@H](O)[C@H](*)O[C@@H]1COP(=O)([O-])O[C@H]1[C@@H](O)[C@H](*)O[C@@H]1COP(=O)([O-])O*.*O[C@H]1[C@@H](O)[C@H](*)O[C@@H]1COP(=O)([O-])O[C@H]1[C@@H](O)[C@H](*)O[C@@H]1COP(=O)([O-])O[C@H]1[C@@H](O)[C@H](*)O[C@@H]1COP(=O)([O-])O*; MetaCyc Oligoribonucleotides
an anthracene (cpd44457): MetaCyc Anthracenes
a carbotricyclic compound (cpd44458): MetaCyc Carbotricyclic-Compounds
a cyclic monoterpene ketone (cpd44459): MetaCyc Cyclic-Monoterpene-Ketones
chondroitin sulfate E (cpd44460): formula C14H18NO18R2S2, charge -3; SMILES *O[C@@H]1O[C@H](COS(=O)(=O)[O-])[C@H](OS(=O)(=O)[O-])[C@H](O[C@@H]2O[C@H](C(=O)[O-])[C@@H](O*)[C@H](O)[C@H]2O)[C@H]1NC(C)=O; MetaCyc Chondroitin-Sulfate-E
(R,S)-piperidine-3-carboxamide (cpd44461): formula C6H13N2O, charge 1, mass 128.174; SMILES NC(=O)C1CCC[NH2+]C1; InChIKey BVOCPVIXARZNQN-UHFFFAOYSA-O; MetaCyc CPD-11626
an N,O-diacylethanolamine (cpd44462): formula C4H5NO3R2, charge 0; SMILES *C(=O)NCCOC(*)=O; MetaCyc N-O-Diacylethanolamine
(R,S)-piperazine-2-tert-butylcarboxamide (cpd44463): formula C9H20N3O, charge 1, mass 185.269; SMILES CC(C)(C)NC(=O)C1C[NH2+]CCN1; InChIKey OEZDMLLCIUSINT-UHFFFAOYSA-O; MetaCyc CPD-11631
a Good's buffer substance (cpd44464): MetaCyc Goods-Buffers
a lactam (cpd44465): MetaCyc Lactams
chondroitin sulfate D (cpd44466): formula C14H18NO18R2S2, charge -3; SMILES *O[C@@H]1O[C@H](COS(=O)(=O)[O-])[C@H](O)[C@H](O[C@@H]2O[C@H](C(=O)[O-])[C@@H](O*)[C@H](O)[C@H]2OS(=O)(=O)[O-])[C@H]1NC(C)=O; MetaCyc Chondroitin-Sulfate-D
a methyl-ethyl-ketone (cpd44467): MetaCyc KETONE
a monoterpene ketone (cpd44468): MetaCyc Monoterpene-Ketones
an N-acetyl-alpha-D-hexosamine (cpd44469): formula C8H15NO6, charge 0, mass 221.21; SMILES CC(=O)NC1C(O)C(O)[C@@H](CO)O[C@@H]1O; InChIKey OVRNDRQMDRJTHS-HOJWEIHESA-N; MetaCyc N-acetyl-alpha-D-hexosamines
N-glycolyl-D-mannosamine (cpd44470): formula C8H15NO7, charge 0, mass 237.209; SMILES O=C(CO)N[C@@H]1C(O)O[C@H](CO)[C@@H](O)[C@@H]1O; InChIKey KSWRTSFNOKOHBE-YLRIPHBZSA-N; synonyms 2-deoxy-2-[(hydroxyacetyl)amino]-D-mannopyranose; MetaCyc N-glycolyl-D-mannosamine; reaction: aldehydo-N-glycolylneuraminate <=> Pyruvate + N-glycolyl-D-mannosamine (rxn60508)
N-acetyl-D-perosamine (cpd44471): formula C8H15NO5, charge 0, mass 205.21; SMILES CC(=O)N[C@H]1[C@H](O)[C@H](O)C(O)O[C@@H]1C; InChIKey LMIZXKMXHCOVTQ-PDMHJPEASA-N; synonyms 4-acetamido-4,6-dideoxy-D-mannopyranose; MetaCyc N-acetyl-D-Perosamine
a chalcone-beta-D-glucoside (cpd44472): MetaCyc Chalcone-Beta-D-Glucosides
a prenylchalcone (cpd44473): synonyms a prenylated chalcone; a prenylflavonoid; MetaCyc PRENYLCHALCONES
a tetrahydrofolate derivative (cpd44474): synonyms a tetrahydropteroate-glutamate derivative; MetaCyc THF-Derivatives
a jamaicamide (cpd44475): MetaCyc Jamaicamides
a beta-D-xylosyl-(1->4)-[4-O-methyl-alpha-D-glucuronosyl-(1->2)]-beta-D-xylosyl-[(1->4)-D-xylose]n (cpd44476): formula C22H34O19R, charge -1; SMILES *O[C@@H]1OC[C@@H](O[C@@H]2OC[C@@H](O[C@@H]3OC[C@@H](O)[C@H](O)[C@H]3O)[C@H](O)[C@H]2O[C@H]2O[C@H](C(=O)[O-])[C@@H](OC)[C@H](O)[C@H]2O)[C@H](O)[C@H]1O; MetaCyc Xyl-MeGA-Xyl-Xyl-N; reaction: H2O + a 4-O-methyl-D-glucurono-D-xylan <=> a beta-D-xylosyl-(1->4)-[4-O-methyl-alpha-D-glucuronosyl-(1->2)]-beta-D-xylosyl-[(1->4)-D-xylose]n (rxn59563)
a cofactor that is synthesized in situ (cpd44477): MetaCyc In-Situ-Cofactors
a metal-sulfur cluster (cpd44478): synonyms a metal-sulfur center; MetaCyc Metal-sulfur-Clusters
a phenothiazine (cpd44479): formula C12H9NS, charge 0, mass 199.27; SMILES c1ccc2c(c1)Nc1ccccc1S2; InChIKey WJFKNYWRSNBZNX-UHFFFAOYSA-N; MetaCyc Phenothiazines